unm_m547 (ZFIN:ZDB-GENE-070117-121)
Organism: Danio rerio
Type: Gene Ontology causal activity model

Annotated activities:
- ZDB-GENE-070117-121 acts causally upstream of or within primitive hemopoiesis [mutant phenotype: PMID 9007250]